# Biosynthesis of various other secondary metabolites
KEGG reference pathway map00997
Class: Metabolism > Biosynthesis of other secondary metabolites

[Lovastatin biosynthesis, malonyl-CoA => lovastatin acid (module M00893)]
(1) Malonyl-CoA => Dihydromonacolin L-[acyl-carrier protein]. Reaction R07251: 9 Malonyl-CoA + 11 NADPH + 10 H+ + S-Adenosyl-L-methionine + Acyl-carrier protein <=> Dihydromonacolin L-[acyl-carrier protein] + 9 CoA + 9 CO2 + 11 NADP+ + S-Adenosyl-L-homocysteine + 6 H2O [EC 2.3.1.161]. Catalysed by lovastatin nonaketide synthase (LOVB, K20981); lovastatin enoyl reductase (LOVC, K20982).
(2) Dihydromonacolin L-[acyl-carrier protein] => Calystegin B2. Reaction R11187: Dihydromonacolin L-[acyl-carrier protein] + H2O <=> Acyl-carrier protein + Dihydromonacolin L acid [EC 3.1.2.31]. Catalysed by dihydromonacolin L-[lovastatin nonaketide synthase] thioesterase (LOVG, K20985).
(3) Calystegin B2 => 3alpha-Hydroxy-3,5-dihydromonacolin L acid. Reaction R10791: Dihydromonacolin L acid + Oxygen + [Reduced NADPH---hemoprotein reductase] <=> 3alpha-Hydroxy-3,5-dihydromonacolin L acid + [Oxidized NADPH---hemoprotein reductase] + H2O [EC 1.14.14.124, 1.14.13.197]. Catalysed by dihydromonacolin L/monacolin L hydroxylase (LOVA, CYP68R1, K20980).
(4) 3alpha-Hydroxy-3,5-dihydromonacolin L acid => Monacolin L acid. Reaction R10792: 3alpha-Hydroxy-3,5-dihydromonacolin L acid <=> Monacolin L acid + H2O [EC 1.14.14.124]. Catalysed by dihydromonacolin L/monacolin L hydroxylase (LOVA, CYP68R1, K20980).
(5) Monacolin L acid => Monacolin J acid. Reaction R10794: Monacolin L acid + Oxygen + [Reduced NADPH---hemoprotein reductase] <=> Monacolin J acid + [Oxidized NADPH---hemoprotein reductase] + H2O [EC 1.14.14.125, 1.14.13.198]. Catalysed by dihydromonacolin L/monacolin L hydroxylase (LOVA, CYP68R1, K20980).
(6) From the substrate of step 1: Malonyl-CoA => (S)-2-Methylbutanoyl-[acp]. Reaction R11445: 2 Malonyl-CoA + Acyl-carrier protein + 2 NADPH + 2 H+ + S-Adenosyl-L-methionine <=> (S)-2-Methylbutanoyl-[acp] + 2 CoA + 2 CO2 + 2 NADP+ + S-Adenosyl-L-homocysteine + H2O [EC 2.3.1.244]. Catalysed by 2-methylbutanoate polyketide synthase (LOVF, K20984).
(7) Monacolin J acid + (S)-2-Methylbutanoyl-[acp] => Lovastatin acid. Reaction R11126: Monacolin J acid + (S)-2-Methylbutanoyl-[acp] <=> Lovastatin acid + Acyl-carrier protein [EC 2.3.1.238]. Catalysed by monacolin J acid methylbutanoate transferase (LOVD, K20983).

[Ethynylserine biosynthesis, lysine => ethynylserine (module M00906)]
(1) L-Lysine => 4-Chloro-L-lysine. Reaction R12407: L-Lysine + 2-Oxoglutarate + Oxygen + Cl- + H+ <=> 4-Chloro-L-lysine + Succinate + CO2 + H2O [EC 1.14.20.-]. Catalysed by L-lysine 4-chlorinase (besD, K23669).
(2) 4-Chloro-L-lysine => 2-Amino-4-chloro-4-pentenoic acid. Reaction R12408: 4-Chloro-L-lysine + Reduced acceptor + Oxygen <=> 2-Amino-4-chloro-4-pentenoic acid + Acceptor + Formaldehyde + Ammonia + H2O [EC 1.14.99.-]. Catalysed by 4-chloro-allylglycine synthase (besC, K23670).
(3) 2-Amino-4-chloro-4-pentenoic acid => L-Propargylglycine. Reaction R12409: 2-Amino-4-chloro-4-pentenoic acid <=> L-Propargylglycine + Cl- + H+ [EC 4.5.1.-]. Catalysed by L-2-amino-4-chloropent-4-enoate dechlorinase/desaturase (besB, K23671).
(4) L-Propargylglycine => gamma-L-Glutamyl-L-propargylglycine. Reaction R12410: L-Propargylglycine + L-Glutamate <=> gamma-L-Glutamyl-L-propargylglycine [EC 6.3.2.-]. Catalysed by L-propargylglycine--L-glutamate ligase (besA, K23672).
(5) gamma-L-Glutamyl-L-propargylglycine => L-gamma-Glutamyl-(3R)-L-beta-ethynylserine. Reaction R12411: gamma-L-Glutamyl-L-propargylglycine + 2-Oxoglutarate + Oxygen <=> L-gamma-Glutamyl-(3R)-L-beta-ethynylserine + Succinate + CO2 [EC 1.14.11.-]. Catalysed by L-gamma-glutamyl-L-propargylglycine hydroxylase (besE, K23673).
(6) L-gamma-Glutamyl-(3R)-L-beta-ethynylserine => L-beta-Ethynylserine. Reaction R12412: L-gamma-Glutamyl-(3R)-L-beta-ethynylserine + H2O <=> L-beta-Ethynylserine + L-Glutamate.

[Aetokthonotoxin biosynthesis, tryptophan => aetokthonotoxin (module M01073)]
(1) L-Tryptophan => 5-Bromo-L-tryptophan. Reaction R13631: L-Tryptophan + NADPH + Bromide + Oxygen + H+ <=> 5-Bromo-L-tryptophan + NADP+ + 2 H2O [EC 1.14.19.82]. Catalysed by tryptophan 5-brominase (NADPH) (aetF, K28723); tryptophan 5-brominase (NADPH) (sktB, K28724).
(2) 5-Bromo-L-tryptophan => 5,7-Dibromo-L-tryptophan. Reaction R13744: 5-Bromo-L-tryptophan + NADPH + Bromide + Oxygen + H+ <=> 5,7-Dibromo-L-tryptophan + NADP+ + 2 H2O. Catalysed by tryptophan 5-brominase (NADPH) (aetF, K28723).
(3) 5,7-Dibromo-L-tryptophan => 5,7-Dibromoindole-3-carbonitrile. Reaction R13747: 5,7-Dibromo-L-tryptophan + Oxygen <=> 5,7-Dibromoindole-3-carbonitrile + Glycolate + H2O. Catalysed by 5,7-dibromoindole-3-carbonitrile synthase (aetD, K29228).
(4) From the product of step 1: 5-Bromo-L-tryptophan => 5-Bromoindole. Reaction R13745: 5-Bromo-L-tryptophan + H2O <=> 5-Bromoindole + Pyruvate + Ammonia [EC 4.1.99.-]. Catalysed by 5-bromo-tryptophanase (aetE, K29229).
(5) 5-Bromoindole => 2,3,5-Tribromoindole. Reaction R13746: 5-Bromoindole + 2 Bromide + 2 FADH2 + 2 Oxygen + 2 H+ <=> 2,3,5-Tribromoindole + 2 FAD + 4 H2O [EC 1.14.19.-]. Catalysed by 5-bromoindole 2,3-dibrominase (aetA, K29230).
(6) Reaction R13748: 5,7-Dibromoindole-3-carbonitrile + 2,3,5-Tribromoindole <=> Aetokthonotoxin. Catalysed by aetokthonotoxin synthase (aetB, K29231).

[Fumiquinazoline biosynthesis, tryptophan + alanine + anthranilate => fumiquinazoline (module M00901)]
(1) L-Tryptophan + Anthranilate + L-Alanine => Fumiquinazoline F. Reaction R12417: Anthranilate + L-Tryptophan + L-Alanine + 3 ATP <=> Fumiquinazoline F + 3 AMP + 3 Diphosphate + H2O [EC 6.3.2.-]. Catalysed by fumiquinazoline F synthetase (FMQA, K23665).
(2) Fumiquinazoline F => Fumiquinazoline F-indoline-2',3'-diol. Reaction R12418: Fumiquinazoline F + 3 [Reduced NADPH---hemoprotein reductase] + 2 Oxygen <=> Fumiquinazoline F-indoline-2',3'-diol + 3 [Oxidized NADPH---hemoprotein reductase] + 2 H2O [EC 1.14.14.-]. Catalysed by fumiquinazoline F monooxygenase (FMQB, K23666).
(3) Fumiquinazoline F-indoline-2',3'-diol => Fumiquinazoline A. Reaction R12419: Fumiquinazoline F-indoline-2',3'-diol + L-Alanine + ATP <=> Fumiquinazoline A + AMP + Diphosphate + H2O [EC 6.3.2.-]. Catalysed by fumiquinazoline A synthase (FMQC, K23667).
(4) Fumiquinazoline A => Fumiquinazoline C. Reaction R12420: Fumiquinazoline A + Oxygen <=> Fumiquinazoline C + Hydrogen peroxide [EC 1.5.3.-]. Catalysed by fumiquinazoline A oxidase (FMQD, K23668).
(5) Reaction R12421: Fumiquinazoline C <=> Fumiquinazoline D. Non-enzymatic.

[Cyclooctatin biosynthesis, dimethylallyl-PP + isopentenyl-PP => cyclooctatin (module M00921)]
(1) Isopentenyl diphosphate => Geranylgeranyl diphosphate. Reaction R01658: Dimethylallyl diphosphate + Isopentenyl diphosphate <=> Diphosphate + Geranyl diphosphate [EC 2.5.1.1]. Catalysed by geranylgeranyl diphosphate synthase, type I (idsA, K13787). Then: Reaction R02003: Geranyl diphosphate + Isopentenyl diphosphate <=> Diphosphate + trans,trans-Farnesyl diphosphate [EC 2.5.1.10]. Catalysed by geranylgeranyl diphosphate synthase, type I (idsA, K13787). Then: Reaction R02061: trans,trans-Farnesyl diphosphate + Isopentenyl diphosphate <=> Diphosphate + Geranylgeranyl diphosphate [EC 2.5.1.29]. Catalysed by geranylgeranyl diphosphate synthase, type I (idsA, K13787).
(2) Geranylgeranyl diphosphate => Cyclooctat-9-en-7-ol. Reaction R10763: Geranylgeranyl diphosphate + H2O <=> Cyclooctat-9-en-7-ol + Diphosphate [EC 4.2.3.146]. Catalysed by cyclooctat-9-en-7-ol synthase (cotB2, K18686).
(3) Cyclooctat-9-en-7-ol => Cyclooctat-9-ene-5,7-diol. Reaction R12177: Cyclooctat-9-en-7-ol + Reduced acceptor + Oxygen <=> Cyclooctat-9-ene-5,7-diol + Acceptor + H2O [EC 1.14.99.61]. Catalysed by cyclooctat-9-en-7-ol 5-monooxygenase (cotB3, K22997).
(4) Cyclooctat-9-ene-5,7-diol => Cyclooctatin. Reaction R12178: Cyclooctat-9-ene-5,7-diol + Reduced acceptor + Oxygen <=> Cyclooctatin + Acceptor + H2O [EC 1.14.99.62]. Catalysed by cyclooctatin synthase (cotB4, K22998).

[Ditryptophenaline biosynthesis, tryptophan + phenylalanine => ditryptophenaline (module M00891)]
(1) Reaction R12413: L-Tryptophan + L-Phenylalanine <=> Cyclo(L-Trp-L-Phe) [EC 6.3.2.-]. Catalysed by ditryptophenaline biosynthesis nonribosomal peptide synthase (DTPA, K23646).
(2) Cyclo(L-Trp-L-Phe) => N-Methyl-cyclo(L-Trp-L-Phe). Reaction R12414: Cyclo(L-Trp-L-Phe) + S-Adenosyl-L-methionine <=> N-Methyl-cyclo(L-Trp-L-Phe) + S-Adenosyl-L-homocysteine [EC 2.1.1.-]. Catalysed by ditryptophenaline biosynthesis N-methyltransferase (DTPB, K23647).
(3) N-Methyl-cyclo(L-Trp-L-Phe) => (-)-Ditryptophenaline. Reaction R12415: 2 N-Methyl-cyclo(L-Trp-L-Phe) <=> (-)-Ditryptophenaline [EC 1.-.-.-]. Catalysed by ditryptophenaline biosynthesis cytochrome P450 monooxygenase (DTPC, K21477).

[Grixazone biosynthesis, aspartate 4-semialdehyde => grixazone B (module M00905)]
(1) L-Aspartate 4-semialdehyde => 2-Amino-4,5-dihydroxy-6-oxo-7-(phosphooxy)heptanoate. Reaction R10673: 2-Amino-4,5-dihydroxy-6-oxo-7-(phosphooxy)heptanoate <=> Glycerone phosphate + L-Aspartate 4-semialdehyde [EC 4.1.2.56]. Catalysed by 2-amino-4,5-dihydroxy-6-oxo-7-(phosphooxy)heptanoate synthase (griI, K18287).
(2) 2-Amino-4,5-dihydroxy-6-oxo-7-(phosphooxy)heptanoate => 3-Amino-4-hydroxybenzoate. Reaction R10469: 2-Amino-4,5-dihydroxy-6-oxo-7-(phosphooxy)heptanoate <=> 3-Amino-4-hydroxybenzoate + Orthophosphate + 2 H2O [EC 4.1.99.20]. Catalysed by 3-amino-4-hydroxybenzoic acid synthase (griH, K17835).
(3) 3-Amino-4-hydroxybenzoate => Grixazone B. Reaction R10720: 2 3-Amino-4-hydroxybenzoate + Acetylcysteine + 2 Oxygen <=> Grixazone B + 4 H2O + CO2 [EC 1.10.3.15]. Catalysed by grixazone synthase / o-aminophenol oxidase (griF, K20204).

[Paerucumarin biosynthesis, tyrosine => paerucumarin (module M01068)]
(1) L-Tyrosine => (2S)-3-(4-Hydroxyphenyl)-2-isocyanopropanoate. Reaction R12150: L-Tyrosine + D-Ribulose 5-phosphate <=> (2S)-3-(4-Hydroxyphenyl)-2-isocyanopropanoate + Hydroxyacetone + Formaldehyde + Orthophosphate + H2O [EC 4.1.99.24]. Catalysed by L-tyrosine isonitrile synthase (pvcA, K22952).
(2) (2S)-3-(4-Hydroxyphenyl)-2-isocyanopropanoate => (2E)-3-(4-Hydroxyphenyl)-2-isocyanoprop-2-enoate. Reaction R12081: (2S)-3-(4-Hydroxyphenyl)-2-isocyanopropanoate + 2-Oxoglutarate + Oxygen <=> (2E)-3-(4-Hydroxyphenyl)-2-isocyanoprop-2-enoate + Succinate + CO2 + H2O [EC 1.14.20.9]. Catalysed by L-tyrosine isonitrile desaturase/decarboxylase (pvcB, K22874).
(3) Reaction R12884: (2E)-3-(4-Hydroxyphenyl)-2-isocyanoprop-2-enoate <=> Paerucumarin. Catalysed by paerucumarin biosynthesis protein PvcC (pvcC, K25524); paerucumarin biosynthesis protein PvcD (pvcD, K25525).

[Guanitoxin biosynthesis, arginine => guanitoxin (module M01067)]
(1) L-Arginine => (2S,4S)-4-Hydroxy-L-arginine. Reaction R13739: L-Arginine + Oxygen <=> (2S,4S)-4-Hydroxy-L-arginine [EC 1.14.-.-]. Catalysed by L-arginine 4-hydroxylase (gntB, K29190).
(2) (2S,4S)-4-Hydroxy-L-arginine => L-Enduracididine. Reaction R13740: (2S,4S)-4-Hydroxy-L-arginine <=> L-Enduracididine + H2O [EC 4.2.1.-]. Catalysed by 4-hydroxy-L-arginine cyclase (gntC, K29191).
(3) L-Enduracididine => (3S)-3-Hydroxy-L-enduracididine. Reaction R10413: L-Enduracididine + 2-Oxoglutarate + Oxygen <=> (3S)-3-Hydroxy-L-enduracididine + Succinate + CO2 [EC 1.14.11.40]. Enzyme: enduracididine beta-hydroxylase.
(4) Reaction R13741: (3S)-3-Hydroxy-L-enduracididine <=> Preguanitoxin. Catalysed by 3-hydroxy-L-enduracididine aldolase (gntG, K29192); guanitoxin biosynthesis transaminase (gntE, K29193); guanitoxin biosynthesis N-methyltransferase (gntF, K29194).
(5) Preguanitoxin => Preguanitoxin N-oxide. Reaction R13742: Preguanitoxin + Oxygen + NADPH + H+ <=> Preguanitoxin N-oxide + NADP+ + H2O [EC 1.14.13.-]. Catalysed by preguanitoxin N-hydroxylase (gntA, K29195).
(6) Reaction R13743: Preguanitoxin N-oxide <=> Anatoxin a(s). Catalysed by preguanitoxin-N-oxide kinase (gntI, K29196); guanitoxin biosynthesis O-methyltransferase (gntJ, K29197).

[Further reactions]
  L-Lysine => N6-Hydroxy-L-lysine. Reaction R00448: L-Lysine + Oxygen + NADPH + H+ <=> N6-Hydroxy-L-lysine + NADP+ + H2O [EC 1.14.13.59]. Enzyme: L-lysine N6-monooxygenase (NADPH).
  N6-Hydroxy-L-lysine => N6-Acetyl-N6-hydroxy-L-lysine. Reaction R03168: Acetyl-CoA + N6-Hydroxy-L-lysine <=> CoA + N6-Acetyl-N6-hydroxy-L-lysine [EC 2.3.1.102]. Enzyme: N6-hydroxylysine N-acetyltransferase.
  N6-Acetyl-N6-hydroxy-L-lysine => N2-Citryl-N6-acetyl-N6-hydroxy-L-lysine. Reaction R10090: Citrate + N6-Acetyl-N6-hydroxy-L-lysine + ATP <=> N2-Citryl-N6-acetyl-N6-hydroxy-L-lysine + AMP + Diphosphate [EC 6.3.2.38]. Enzyme: N2-citryl-N6-acetyl-N6-hydroxylysine synthase.
  N2-Citryl-N6-acetyl-N6-hydroxy-L-lysine => Aerobactin. Reaction R10091: N2-Citryl-N6-acetyl-N6-hydroxy-L-lysine + N6-Acetyl-N6-hydroxy-L-lysine + ATP <=> Aerobactin + AMP + Diphosphate [EC 6.3.2.39]. Enzyme: aerobactin synthase.
  Reaction R00672: L-Ornithine <=> D-Ornithine [EC 5.1.1.10, 5.1.1.12, 5.1.1.9]. Enzyme: amino-acid racemase.
  D-Ornithine => N5-Citryl-D-ornithine. Reaction R12353: D-Ornithine + Citrate + ATP <=> N5-Citryl-D-ornithine + AMP + Diphosphate [EC 6.3.2.58]. Enzyme: D-ornithine---citrate ligase.
  N5-Citryl-D-ornithine => Staphyloferrin A. Reaction R12354: N5-Citryl-D-ornithine + Citrate + ATP <=> Staphyloferrin A + AMP + Diphosphate [EC 6.3.2.57]. Enzyme: staphyloferrin A synthase.
  L-Serine => O-Phospho-L-serine. Reaction R12344: ATP + L-Serine <=> ADP + O-Phospho-L-serine [EC 2.7.1.225]. Enzyme: L-serine kinase (ATP).
  O-Phospho-L-serine => N-[(2S)-2-Amino-2-carboxyethyl]-L-glutamate. Reaction R11705: O-Phospho-L-serine + L-Glutamate <=> N-[(2S)-2-Amino-2-carboxyethyl]-L-glutamate + Orthophosphate [EC 2.5.1.140]. Enzyme: N-(2-amino-2-carboxyethyl)-L-glutamate synthase.
  N-[(2S)-2-Amino-2-carboxyethyl]-L-glutamate => L-2,3-Diaminopropanoate. Reaction R11655: N-[(2S)-2-Amino-2-carboxyethyl]-L-glutamate + NAD+ + H2O <=> 2-Oxoglutarate + L-2,3-Diaminopropanoate + NADH + H+ [EC 1.5.1.51]. Enzyme: N-[(2S)-2-amino-2-carboxyethyl]-L-glutamate dehydrogenase.
  L-2,3-Diaminopropanoate => 2-[(L-Alanin-3-ylcarbamoyl)methyl]-2-hydroxybutanedioate. Reaction R12308: ATP + L-2,3-Diaminopropanoate + Citrate <=> AMP + Diphosphate + 2-[(L-Alanin-3-ylcarbamoyl)methyl]-2-hydroxybutanedioate [EC 6.3.2.54]. Enzyme: L-2,3-diaminopropanoate---citrate ligase.
  2-[(L-Alanin-3-ylcarbamoyl)methyl]-2-hydroxybutanedioate => 2-[(2-Aminoethylcarbamoyl)methyl]-2-hydroxybutanedioate. Reaction R12309: 2-[(L-Alanin-3-ylcarbamoyl)methyl]-2-hydroxybutanedioate <=> 2-[(2-Aminoethylcarbamoyl)methyl]-2-hydroxybutanedioate + CO2 [EC 4.1.1.117]. Enzyme: 2-[(L-alanin-3-ylcarbamoyl)methyl]-2-hydroxybutanedioate decarboxylase.
  2-[(2-Aminoethylcarbamoyl)methyl]-2-hydroxybutanedioate => 2-[(L-Alanin-3-ylcarbamoyl)methyl]-3-(2-aminoethylcarbamoyl)-2-hydroxypropanoate. Reaction R12311: ATP + 2-[(2-Aminoethylcarbamoyl)methyl]-2-hydroxybutanedioate + L-2,3-Diaminopropanoate <=> AMP + Diphosphate + 2-[(L-Alanin-3-ylcarbamoyl)methyl]-3-(2-aminoethylcarbamoyl)-2-hydroxypropanoate [EC 6.3.2.55]. Enzyme: 2-[(L-alanin-3-ylcarbamoyl)methyl]-3-(2-aminoethylcarbamoyl)-2-hydroxypropanoate synthase.
  2-[(L-Alanin-3-ylcarbamoyl)methyl]-3-(2-aminoethylcarbamoyl)-2-hydroxypropanoate => Staphyloferrin B. Reaction R12312: ATP + 2-[(L-Alanin-3-ylcarbamoyl)methyl]-3-(2-aminoethylcarbamoyl)-2-hydroxypropanoate + 2-Oxoglutarate <=> AMP + Diphosphate + Staphyloferrin B [EC 6.3.2.56]. Enzyme: staphyloferrin B synthase.
  Reaction R13634: 5-Bromo-L-tryptophan + Oxygen <=> 5-Bromoskatole + Cyanide ion + CO2 + Hydrogen peroxide + H+ [EC 1.3.3.18]. Catalysed by 5-bromoskatole synthase (sktA, K28725).

[Other orthologs on the map]
  enduracididine beta-hydroxylase (mppO, K20157) [EC 1.14.11.40]

[Other compounds on the map]
  Pyruvate (C00022)
  Acetyl-CoA (C00024)
  2-Oxoglutarate (C00026)
  Oxaloacetate (C00036)
  L-Aspartate (C00049)
  D-Fructose 6-phosphate (C00085)
  Chorismate (C00251)
  D-Erythrose 4-phosphate (C00279)
  Dihydromonacolin L acid (C20851)
  5-Bromoskatole (C23129)

[Modules]
  Lovastatin biosynthesis, malonyl-CoA => lovastatin acid (M00893)
  Ditryptophenaline biosynthesis, tryptophan + phenylalanine => ditryptophenaline (M00891)
  Fumiquinazoline biosynthesis, tryptophan + alanine + anthranilate => fumiquinazoline (M00901)
  Ethynylserine biosynthesis, lysine => ethynylserine (M00906)
  Grixazone biosynthesis, aspartate 4-semialdehyde => grixazone B (M00905)
  Cyclooctatin biosynthesis, dimethylallyl-PP + isopentenyl-PP => cyclooctatin (M00921)
  Paerucumarin biosynthesis, tyrosine => paerucumarin (M01068)
  Guanitoxin biosynthesis, arginine => guanitoxin (M01067)
  Aetokthonotoxin biosynthesis, tryptophan => aetokthonotoxin (M01073)

[Related pathways]
  Glycolysis / Gluconeogenesis (map00010)
  Citrate cycle (TCA cycle) (map00020)
  Arginine biosynthesis (map00220)
  Alanine, aspartate and glutamate metabolism (map00250)
  Glycine, serine and threonine metabolism (map00260)
  Lysine biosynthesis (map00300)
  Phenylalanine, tyrosine and tryptophan biosynthesis (map00400)
  Terpenoid backbone biosynthesis (map00900)

[Includes]
  Ditryptophenaline biosynthesis, Aetokthonotoxin biosynthesis, Fumiquinazoline D biosynthesis, Paerucumarin biosynthesis, Cyclooctatin biosynthesis, Lovastatin biosynthesis, Grixazone biosynthesis, Guanitoxin biosynthesis, Ethynylserine biosynthesis

[References]
  Saruwatari T et al. Cytochrome P450 as dimerization catalyst in diketopiperazine alkaloid biosynthesis. Chembiochem 15:656-9 (2014) doi:10.1002/cbic.201300751
  Adak S et al. From Tryptophan to Toxin: Nature's Convergent Biosynthetic Strategy to Aetokthonotoxin. J Am Chem Soc 144:2861-2866 (2022) doi:10.1021/jacs.1c12778
  Ames BD et al. Enzymatic processing of fumiquinazoline F: a tandem oxidative-acylation strategy for the generation of multicyclic scaffolds in fungal indole alkaloid biosynthesis. Biochemistry 49:8564-76 (2010) doi:10.1021/bi1012029
  Clarke-Pearson MF and Brady SF. Paerucumarin, a new metabolite produced by the pvc gene cluster from Pseudomonas  aeruginosa. J Bacteriol 190:6927-30 (2008) doi:10.1128/JB.00801-08
  Kim SY et al. Cloning and heterologous expression of the cyclooctatin biosynthetic gene cluster afford a diterpene cyclase and two p450 hydroxylases. Chem Biol 16:736-43 (2009) doi:10.1016/j.chembiol.2009.06.007
  Xu W et al. LovG: the thioesterase required for dihydromonacolin L release and lovastatin nonaketide synthase turnover in lovastatin biosynthesis. Angew Chem Int Ed Engl 52:6472-5 (2013) doi:10.1002/anie.201302406
  Suzuki H et al. Novel benzene ring biosynthesis from C(3) and C(4) primary metabolites by two enzymes. J Biol Chem 281:36944-51 (2006) doi:10.1074/jbc.M608103200
  Lima ST et al. Biosynthesis of Guanitoxin Enables Global Environmental Detection in Freshwater Cyanobacteria. J Am Chem Soc 144:9372-9379 (2022) doi:10.1021/jacs.2c01424
  Marchand JA et al. Discovery of a pathway for terminal-alkyne amino acid biosynthesis. Nature 567:420-424 (2019) doi:10.1038/s41586-019-1020-y
  PubMed ids linked to this entry: 1393837, 17003031, 18689486, 19138128, 19635410, 19775248, 23653178, 24612080, 24677498, 30867596
